MYLK: pathway-derived functional interactions
Reactome functional interaction network. Organism: Homo sapiens.

MYLK acts on [activation] ITGB1, JAK2, MLC1, MYL2.
MYLK acts on [catalysis] MYH10, MYH11, MYH14, MYH9, MYL10, MYL11, MYL12A, MYL12B, MYL5, MYL6, MYL6B, MYL7, MYL9.
MYLK is acted on by [activation] AURKB.
MYLK is functionally linked, without direction, to [catalysis, inhibition] PAK2.
MYLK is functionally linked, without direction, to [same complex, same reaction] CALM3.
MYLK is functionally linked, without direction, to [same reaction] MAPK3.
MYLK is inhibited by (-) [inhibition] PPP1CB, PPP1R12A, PPP1R12B.